ModelSEED biochemistry: compounds

19-hydroxy-lutein (cpd32535): formula C40H56O3, charge 0, mass 584.881; SMILES CC1=C[C@H](O)CC(C)(C)[C@H]1/C=C/C(C)=C/C=C/C(C)=C/C=C/C=C(C)/C=C/C=C(/C=C/C1=C(C)C[C@@H](O)CC1(C)C)CO; InChIKey ODGGKCNQKSEQNL-CWBMHJDKSA-N; synonyms loroxanthin; MetaCyc CPD-14851
(+)-kolavenol (cpd32537): formula C20H34O, charge 0, mass 290.488; SMILES CC1=CCC[C@H]2[C@](C)(CC/C(C)=C/CO)[C@@H](C)CC[C@]12C; InChIKey PQTMZYKTDFKGKV-LZLHAIBVSA-N; MetaCyc CPD-20433
2-stearoyl-trehalose (cpd32538): formula C30H56O12, charge 0, mass 608.765; SMILES CCCCCCCCCCCCCCCCCC(=O)O[C@H]1[C@@H](O[C@H]2O[C@H](CO)[C@@H](O)[C@H](O)[C@H]2O)O[C@H](CO)[C@@H](O)[C@@H]1O; InChIKey GFRMFYYRVUPPGY-VEFFTAHGSA-N; synonyms trehalose-2-stearate; MetaCyc CPD-18703; reaction: strcoa + TRHL <=> CoA + 2-stearoyl-trehalose (rxn43554)
sordaricin (cpd32540): formula C20H27O4, charge -1, mass 331.431; SMILES CC(C)C1=C[C@@H]2C[C@@]3(C=O)[C@@H]4CC[C@@H](C)[C@H]4C[C@@]2(CO)[C@]13C(=O)[O-]; InChIKey QIMCUSGGYZHVEF-FDFNFEGHSA-M; MetaCyc CPD-20460; reaction: sordaricin + GDP-6-deoxy-alpha-D-altrose <=> GDP + H+ + 4'-O-demethylsordarin (rxn44523)
cyclosporin A (cpd32541): formula C62H111N11O12, charge 0, mass 1202.625; SMILES C/C=C/C[C@@H](C)[C@@H](O)[C@H]1C(=O)N[C@@H](CC)C(=O)N(C)CC(=O)N(C)[C@@H](CC(C)C)C(=O)N[C@@H](C(C)C)C(=O)N(C)[C@@H](CC(C)C)C(=O)N[C@@H](C)C(=O)N[C@H](C)C(=O)N(C)[C@@H](CC(C)C)C(=O)N(C)[C@@H](CC(C)C)C(=O)N(C)[C@@H](C(C)C)C(=O)N1C; InChIKey PMATZTZNYRCHOR-CGLBZJNRSA-N; synonyms cyclosporine A; MetaCyc CPD-20532
27-hydroxy-octacosanoayl-lipid A (cpd32542): formula C104H196N2O25P2, charge -4, mass 1936.638; SMILES CCCCCCCCCCCCCCC[C@@H](O)CC(=O)N[C@H]1[C@@H](OP(=O)([O-])[O-])O[C@H](CO[C@@H]2O[C@H](CO)[C@@H](OP(=O)([O-])[O-])[C@H](OC(=O)C[C@H](O)CCCCCCCCCCC)[C@H]2NC(=O)C[C@@H](CCCCCCCCCCCCCCC)OC(=O)CCCCCCCCCCCCCCCCCCCCCCCCC[C@@H](C)O)[C@@H](O)[C@@H]1OC(=O)C[C@H](O)CCCCCCCCCCC; InChIKey IYNUSFVQLGEVPB-BIGBGHEOSA-J; synonyms Sinorhizobium meliloti lipid A structure B; MetaCyc CPD-18269
sucrose-2-acetyl-3-(2-methyl)butyryl-4-isovaleroyl-3'-isovalerate (cpd32544): formula C29H48O15, charge 0, mass 636.689; SMILES CCC(C)C(=O)O[C@@H]1[C@@H](OC(C)=O)[C@@H](O[C@]2(CO)O[C@H](CO)[C@@H](O)[C@@H]2OC(=O)CC(C)C)O[C@H](CO)[C@H]1OC(=O)CC(C)C; InChIKey JTIAMKZBSXQQDB-QAFHIVESSA-N; synonyms 2-acetyl-3-(2-methylbutanoyl)-3',4-di(3-methylbutanoyl)sucrose; 2-acetyl-3-(2-methylbutanoyl)-3',4-di(isovaleryl)sucrose; MetaCyc CPD-19049; reaction: Acetyl-CoA + sucrose-3-(2-methyl)butyryl-4-isovaleroyl-3'-isovalerate <=> CoA + sucrose-2-acetyl-3-(2-methyl)butyryl-4-isovaleroyl-3'-isovalerate (rxn58113)
4beta-acetoxy-15alpha-hydroxyprobotryane (cpd32545): formula C17H28O4, charge 0, mass 296.406; SMILES CC(=O)O[C@H]1C[C@@H](C)[C@@H]2C[C@H](O)[C@@]3(C)CC(C)(C)[C@H]1[C@]23O; InChIKey XXXJKEIUHBHWAC-VXZZJCSESA-N; MetaCyc CPD-20911
C55 dolichol diphosphate (cpd32547): formula C55H92O7P2, charge -2, mass 926.267; SMILES CC(C)=CCC/C(C)=C/CC/C(C)=C/CC/C(C)=C\CC/C(C)=C\CC/C(C)=C\CC/C(C)=C\CC/C(C)=C\CC/C(C)=C\CC/C(C)=C\CCC(C)CCOP(=O)([O-])OP(=O)([O-])O; InChIKey NYYGJYIZFTVADG-LSTWDCEHSA-L; synonyms dolichol-11 diphosphate; MetaCyc CPD-17856
(8E,10S)-10-hydroxyoctadec-8-enoate (cpd32549): formula C18H33O3, charge -1, mass 297.457; SMILES CCCCCCCC[C@H](O)/C=C/CCCCCCC(=O)[O-]; InChIKey RXBFKZNLXJKTLQ-VMEIHUARSA-M; synonyms (8E)-10(S)-HOME; (8E,10S)-10-hydroxy-8-octadecenoate; (S)-(E)-10-hydroxy-8-octadecenoate; 10(S)-HOME(8E); MetaCyc CPD-15841; reaction: H2O + Acceptor + (8E,10S)-10-hydroxyoctadec-8-enoate <=> Donor-H2 + (8E,10S)-10-Hydroperoxyoctadeca-8-enoate (rxn47123)
5-hexynoate (cpd32551): formula C6H7O2, charge -1, mass 111.12; SMILES C#CCCCC(=O)[O-]; InChIKey VPFMEXRVUOPYRG-UHFFFAOYSA-M; MetaCyc CPD-17693
a-dman-HEX-1:5 (cpd32554): synonyms Manp; MetaCyc A-DMAN-HEX-1:5
p-nitrophenyl-beta-glucoside-6-phosphate (cpd32557): formula C12H14NO11P, charge -2; SMILES O=[N+]([O-])c1ccc(O[C@@H]2O[C@H](COP(=O)([O-])[O-])[C@@H](O)[C@H](O)[C@H]2O)cc1; InChIKey ULWWOIRVCLMNOB-RMPHRYRLSA-L; synonyms p-nitrophenyl-beta-glucoside 6-phosphate; MetaCyc CPD0-2542
Na2CO3 (cpd32558): synonyms sodium carbonate; MetaCyc CPD-19641
propyl formate (cpd32560): formula C4H8O2, charge 0, mass 88.106; SMILES CCCOC=O; InChIKey KFNNIILCVOLYIR-UHFFFAOYSA-N; MetaCyc CPD-18957
2-((6-O-(beta-D-apiofuranosyl)beta-D-glucopyranosyl)oxy)propane (cpd32561): formula C14H26O10, charge 0, mass 354.353; SMILES CC(C)O[C@@H]1O[C@H](CO[C@@H]2OC[C@](O)(CO)[C@H]2O)[C@@H](O)[C@H](O)[C@H]1O; InChIKey ADFAUEYXQCOXBX-LYYOMZSZSA-N; synonyms beta-D-glucopyranoside, 1-methylethyl 6-O-D-apio-beta-D-furanosyl-; MetaCyc CPD-15066
(S)-3-hydroxyhexacosanoyl-CoA (cpd32562): formula C47H82N7O18P3S, charge -4, mass 1158.182; SMILES CCCCCCCCCCCCCCCCCCCCCCC[C@H](O)CC(=O)SCCNC(=O)CCNC(=O)[C@H](O)C(C)(C)COP(=O)([O-])OP(=O)([O-])OC[C@H]1O[C@@H](n2cnc3c(N)ncnc32)[C@H](O)[C@@H]1OP(=O)([O-])[O-]; InChIKey GBMJOTOUUWGTIA-FUMULLQGSA-J; MetaCyc CPD-16347
caldarcheaol (cpd32563): formula C86H172O6, charge 0, mass 1302.301; SMILES C[C@@H]1CCC[C@H](C)CCC[C@H](C)CC[C@@H](C)CCC[C@@H](C)CCC[C@@H](C)CCC[C@@H](C)CCO[C@H](CO)COCC[C@H](C)CCC[C@H](C)CCC[C@H](C)CCC[C@H](C)CC[C@@H](C)CCC[C@@H](C)CCC[C@@H](C)CCC[C@@H](C)CCO[C@H](CO)COCC[C@H](C)CCC1; InChIKey VMHUDYKDOMRJOK-UHFFFAOYSA-N; synonyms GDGT-0; caldarchaeol-0; MetaCyc CPD-17763; reaction: S-Adenosyl-L-methionine + caldarcheaol <=> S-Adenosyl-homocysteine + H+ + BDGT-0 (rxn60411)
(2Z)-2-amino-3-(3,4-dihydroxyphenyl)-3-hydroxyprop-2-enoate (cpd32567): formula C9H9NO5, charge 0, mass 210.166; SMILES [NH3+]/C(C(=O)[O-])=C(\O)c1ccc(O)c(O)c1; InChIKey RWOSSSUYGDRMPJ-FPLPWBNLSA-N; MetaCyc CPD-15494
tunicamycin D1 (cpd32569): formula C40H66N4O16, charge 0, mass 858.979; SMILES CCCCCCCCCCCCCC/C=C/C(=O)N[C@H]1[C@H](O[C@H]2O[C@H](CO)[C@@H](O)[C@H](O)[C@H]2NC(C)=O)O[C@H](CC(O)[C@H]2O[C@@H](n3ccc(=O)[nH]c3=O)[C@H](O)[C@@H]2O)[C@H](O)[C@@H]1O; InChIKey DYGXSHBNTGWENQ-UUOYTFQVSA-N; MetaCyc CPD-19375
3-acetylamino-4-hydroxybenzaldehyde (cpd32571): formula C9H9NO3, charge 0, mass 178.167; SMILES CC(=O)Nc1cc(C=O)ccc1O; InChIKey ODYOPAJBVPISJD-UHFFFAOYSA-N; MetaCyc CPD-14876; ChEBI 140534; reaction: Acetyl-CoA + 3-amino-4-hydroxybenzaldehyde => CoA + 3-acetylamino-4-hydroxybenzaldehyde (rxn41514)
tunicamycin D2 (cpd32572): formula C40H66N4O16, charge 0, mass 858.979; SMILES CC(=O)N[C@H]1[C@@H](O[C@@H]2O[C@H](CC(O)[C@H]3O[C@@H](n4ccc(=O)[nH]c4=O)[C@H](O)[C@@H]3O)[C@H](O)[C@H](O)[C@H]2NC(=O)/C=C/CCCCCCCCCCCC(C)C)O[C@H](CO)[C@@H](O)[C@@H]1O; InChIKey XCEPHNBEHQJSSB-LWJJCEEFSA-N; MetaCyc CPD-19376
dibekacin 2''-phosphate (cpd32573): formula C18H41N5O11P, charge 3, mass 534.523; SMILES [NH3+]C[C@@H]1CC[C@@H]([NH3+])[C@@H](O[C@H]2[C@H](O)[C@@H](O[C@H]3O[C@H](CO)[C@@H](O)[C@H]([NH3+])[C@H]3OP(=O)([O-])[O-])[C@H]([NH3+])C[C@@H]2[NH3+])O1; InChIKey MXMQTHMIKQNHFR-RIAUZLPBSA-Q; MetaCyc CPD-18049; reaction: GTP + dibekacin <=> GDP + H+ + dibekacin 2''-phosphate (rxn44450)
(4S,5Z,7E,9E,13Z,15E,17R,19Z)-4,11,17-trihydroxydocosa-5,7,9,13,15,19-hexaenoate (cpd32575): formula C22H31O5, charge -1, mass 375.484; SMILES CC/C=C\C[C@@H](O)/C=C/C=C\C[C@@H](O)/C=C/C=C/C=C\[C@@H](O)CCC(=O)[O-]; InChIKey QBTJOLCUKWLTIC-AXRBAIMGSA-M; synonyms (4S,5Z,7E,9E,11R,13Z,15E,17R,19Z)-4,11,17-trihydroxydocosa-5,7,9,13,15,19-hexaenoate; 4S,11,17R- trihydroxy-5Z,7E,9E,13Z,15E,19Z-docosahexaenoate; 4S,11R,17R- trihydroxy-5Z,7E,9E,13Z,15E,19Z-docosahexaenoate; aspirin triggered resolvin D3; MetaCyc CPD66-62; reaction: H2O + 4,5-epoxy-17R-hydroxy-6E,8E,10Z,13Z,15E19Z-docosahexaenoate <=> (4S,5Z,7E,9E,13Z,15E,17R,19Z)-4,11,17-trihydroxydocosa-5,7,9,13,15,19-hexaenoate (rxn45292)
1,10,19,22,23,24-hexahydro-2,8,12,17-tetramethyl-1,19-dioxo-13,18-divinylbiline-3,7-dipropanoate (cpd32577): formula C33H34N4O6, charge -2, mass 582.655; SMILES C=CC1=C(C)/C(=C\c2[nH]c(Cc3[nH]c(/C=C4/NC(=O)C(C)=C4CCC(=O)[O-])c(CCC(=O)[O-])c3C)c(C)c2C=C)NC1=O; InChIKey MNGDAXJRPWAIKA-MGYGENIDSA-L; synonyms beta-bilirubin; bilirubin-IX beta; MetaCyc CPD-19722; reaction: NAD-P-OR-NOP + 1,10,19,22,23,24-hexahydro-2,8,12,17-tetramethyl-1,19-dioxo-13,18-divinylbiline-3,7-dipropanoate <=> H+ + NADH-P-OR-NOP + 3,7-bis(2-carboxyethyl)-2,8,12,17-tetramethyl-13,18-divinylbilin-1,19(21H,24H)-dione (rxn46785)
methylwyosine (cpd32579): formula C15H19N5O5, charge 0, mass 349.346; SMILES Cc1nc2n(C)c3c(ncn3[C@@H]3O[C@H](CO)[C@@H](O)[C@H]3O)c(=O)n2c1C; InChIKey HOEIPINIBKBXTJ-IDTAVKCVSA-N; synonyms mimG; MetaCyc CPD-15389
Gly-Val (cpd32580): formula C7H14N2O3, charge 0, mass 174.199; SMILES CC(C)[C@H](NC(=O)C[NH3+])C(=O)[O-]; InChIKey STKYPAFSDFAEPH-LURJTMIESA-N; synonyms glycyl-L-valine; MetaCyc CPD-20341
C30 beta-D-mannosyl phosphomycoketide (cpd32582): formula C36H72O9P, charge -1, mass 679.933; SMILES CCCCC[C@H](C)CCC[C@H](C)CCC[C@H](C)CCC[C@H](C)CCC[C@H](C)CCCOP(=O)([O-])O[C@H]1O[C@H](CO)[C@@H](O)[C@H](O)[C@@H]1O; InChIKey VRRCSSDFDKJMMB-MMDAAWKASA-M; synonyms beta-D-mannosyl C30-phosphomycoketide; MetaCyc CPD-18608
2-hydroxy-2-methylbutanoate (cpd32583): formula C5H9O3, charge -1, mass 117.124; SMILES CCC(C)(O)C(=O)[O-]; InChIKey MBIQENSCDNJOIY-UHFFFAOYSA-M; MetaCyc CPD-19090; reaction: H2O + NAD + 2-hydroxy-2-methyl-butanal => NADH + 2 H+ + 2-hydroxy-2-methylbutanoate (rxn47733)
2,9-dimethyl-1,10-phenanthroline (cpd32586): formula C14H12N2, charge 0, mass 208.262; SMILES Cc1ccc2ccc3ccc(C)nc3c2n1; InChIKey IYRGXJIJGHOCFS-UHFFFAOYSA-N; synonyms neocuproine; MetaCyc CPD-19535
6-C-glucosyl-2-hydroxynaringenin (cpd32589): formula C21H22O11, charge 0, mass 449.39; SMILES O=C1CC(O)(c2ccc(O)cc2)Oc2cc(O)c([C@@H]3O[C@H](CO)[C@@H](O)[C@H](O)[C@H]3O)c(O)c21; InChIKey XANYTXLTBWWGAJ-QMPIUYLCSA-N; MetaCyc CPD-20015; reaction: C-glucosyl-2-hydroxyflavanone <=> 6-C-glucosyl-2-hydroxynaringenin (rxn41342)
5-hexenoyl-CoA (cpd32591): formula C27H40N7O17P3S, charge -4, mass 859.631; SMILES C=CCCCC(=O)SCCNC(=O)CCNC(=O)[C@H](O)C(C)(C)COP(=O)([O-])OP(=O)([O-])OC[C@H]1O[C@@H](n2cnc3c(N)ncnc32)[C@H](O)[C@@H]1OP(=O)([O-])[O-]; InChIKey XJYWAWGKEAAUIX-HDRQGHTBSA-J; synonyms 5-hexenoyl-coenzyme A; MetaCyc CPD-17694
1-[(6E)-5-hydroxy-1-methyl-1,6-dihydro-1,2,4-triazin-6-ylidene]-3-methylurea (cpd32592): formula C6H9N5O2, charge 0, mass 183.169; SMILES CNC(=O)/N=c1\c(=O)[nH]cnn1C; InChIKey RZZHQBHPEGCVIV-ONNFQVAWSA-N; MetaCyc CPD-21061; reaction: O2 + dihydrotoxoflavin => CO2 + 1-[(6E)-5-hydroxy-1-methyl-1,6-dihydro-1,2,4-triazin-6-ylidene]-3-methylurea (rxn48349)
butoxymethanol (cpd32593): formula C5H12O2, charge 0, mass 104.149; SMILES CCCCOCO; InChIKey CRHLZRRTZDFDAJ-UHFFFAOYSA-N; MetaCyc CPD-18952; reaction: H2O + Butachlor <=> butoxymethanol + 2-chloro-N-(2,6-diethylphenyl)acetamide (rxn40506)
10-epi-juneol (cpd32594): formula C15H26O, charge 0, mass 222.37; SMILES C=C1CCC[C@@]2(C)CC[C@@H](C(C)C)[C@H](O)[C@@H]12; InChIKey MSJJKJCIFIGTJY-XGUBFFRZSA-N; synonyms (1S,2S,4aS,8aS)-2-isopropyl-4a-methyl-8-methylidenedecahydronaphthalen-1-ol; (1S,2S,4aS,8aS)-4a-methyl-8-methylidene-2-(propan-2-yl)decahydronaphthalen-1-ol; 10-epijuneol; MetaCyc CPD-20137; ChEBI 138037; reaction: H2O + Farnesyldiphosphate => PPi + 10-epi-juneol (rxn48517)
3,9-dimethoxypterocarpan (cpd32595): formula C17H16O4, charge 0, mass 284.311; SMILES COc1ccc2c(c1)O[C@H]1c3ccc(OC)cc3OC[C@@H]21; InChIKey VPGIGLKLCFOWDN-YOEHRIQHSA-N; MetaCyc CPD-17550
a-lara-PEN-1:4 (cpd32596): synonyms alpha-L-Araf; MetaCyc A-LARA-PEN-1:4
ferrichrome A (cpd32598): formula C41H57FeN9O20, charge -1, mass 1052.804; SMILES C/C(=C/C(=O)N(O)CCCC1N=C([O-])CNC(=O)C(CO)NC(=O)C(CO)NC(=O)C(CCCN(O)C(=O)/C=C(/C)CC(=O)[O-])NC(=O)C(CCCN(O)C(=O)/C=C(\C)CC(=O)[O-])NC1=O)CC(=O)[O-].[Fe+3]; InChIKey YDEOVNTWYZIDCR-LDEMJYSLSA-J; MetaCyc CPD-17185; reaction: 3 ATP + Glycine + 2 L-Serine + Fe+3 + 3 methylglutaconyl hydroxy ornithine <=> 3 H2O + 3 PPi + 3 AMP + 4 H+ + ferrichrome A (rxn45492)
beta-Gal-(1->3)[beta-Gal-(1->6)]-Gal (cpd32599): formula C18H32O16, charge 0, mass 504.441; SMILES OC[C@H]1O[C@@H](OC[C@H]2OC(O)[C@H](O)[C@@H](O[C@@H]3O[C@H](CO)[C@H](O)[C@H](O)[C@H]3O)[C@H]2O)[C@H](O)[C@@H](O)[C@H]1O; InChIKey KJZMZIMBDAXZCX-JGSLXTDVSA-N; MetaCyc CPD-21390